Pyruvate metabolism in Saccharomyces cerevisiae S288C
Subsystem of OptFlux repository model iTO977, a genome-scale metabolic model of Saccharomyces cerevisiae S288C. It holds 12 reactions and 20 genes.

1. D-lactate dehydrogenase [cytochrome] 1, mitochondrial, EC 1.1.2.4
   2 ferricytochrome c + (R)-lactate_C3H6O3 → 2 ferrocytochrome c + pyruvate_C3H4O3  (mitochondrion)
   Genes: DLD1 [YDL174C]

2. Dihydrolipoyl dehydrogenase, mitochondrial, EC 1.8.1.4
   NAD(+)_C21H27N7O14P2 + dihydrolipoamide_C8H17NOS2 → lipoamide_C8H15NOS2 + NADH_C21H29N7O14P2  (mitochondrion)
   Genes: (KGD2 [YDR148C] and LPD1 [YFL018C]) and KGD1 [YIL125W]

3. Alcohol dehydrogenase 3, mitochondrial, EC 1.1.1.1
   NAD(+)_C21H27N7O14P2 + ethanol_C2H6O ⇌ NADH_C21H29N7O14P2 + acetaldehyde_C2H4O  (mitochondrion)
   Genes: ADH3 [YMR083W]

4. Alcohol dehydrogenase 1, EC 1.1.1.1
   NAD(+)_C21H27N7O14P2 + ethanol_C2H6O ⇌ NADH_C21H29N7O14P2 + acetaldehyde_C2H4O  (cytoplasm)
   Genes: (((ADH5 [YBR145W] or SFA1 [YDL168W]) or ADH4 [YGL256W]) or ADH2 [YMR303C]) or ADH1 [YOL086C]

5. S-(hydroxymethyl)glutathione dehydrogenase, EC 1.1.1.284
   NAD(+)_C21H27N7O14P2 + glutathione_C10H17N3O6S + formaldehyde_CH2O ⇌ S-formylglutathione_C11H17N3O7S + NADH_C21H29N7O14P2  (cytoplasm)
   Genes: SFA1 [YDL168W]

6. S-formylglutathione hydrolase, EC 3.1.2.12
   S-formylglutathione_C11H17N3O7S ⇌ glutathione_C10H17N3O6S + formate_CH2O2  (cytoplasm)
   Genes: YJL068C

7. Cytochrome b2, mitochondrial, EC 1.1.2.3
   2 ferricytochrome c + (S)-lactate_C3H6O3 → 2 ferrocytochrome c + pyruvate_C3H4O3  (mitochondrion)
   Genes: CYB2 [YML054C]

8. Pyruvate decarboxylase isozyme 1, EC 4.1.1.1
   pyruvate_C3H4O3 → CO2_CO2 + acetaldehyde_C2H4O  (cytoplasm)
   Genes: (PDC6 [YGR087C] or PDC1 [YLR044C]) or PDC5 [YLR134W]

9. Homocitrate synthase, cytosolic isozyme, EC 2.3.3.14
   2-oxoglutarate_C5H6O5 + acetyl-CoA_C23H38N7O17P3S → homocitrate_C7H10O7 + coenzyme A_C21H36N7O16P3S  (mitochondrion)
   Genes: LYS20 [YDL182W]

10. Acetyl-coenzyme A synthetase 1, EC 6.2.1.1
   coenzyme A_C21H36N7O16P3S + ATP_C10H16N5O13P3 + acetate_C2H4O2 → diphosphate_H4O7P2 + acetyl-CoA_C23H38N7O17P3S + AMP_C10H14N5O7P  (cytoplasm)
   Genes: ACS1 [YAL054C] or ACS2 [YLR153C]

11. Acetyl-CoA hydrolase, EC 3.1.2.1
   acetyl-CoA_C23H38N7O17P3S → coenzyme A_C21H36N7O16P3S + acetate_C2H4O2  (cytoplasm)
   Genes: ACH1 [YBL015W]

12. Homocitrate synthase, cytosolic isozyme, EC 2.3.3.14
   2-oxoglutarate_C5H6O5 + acetyl-CoA_C23H38N7O17P3S → homocitrate_C7H10O7 + coenzyme A_C21H36N7O16P3S  (cytoplasm)
   Genes: LYS21 [YDL131W] or LYS20 [YDL182W]

Genes: ACS1, ACS2, ACH1, SFA1, DLD1, KGD2, LPD1, KGD1, ADH3, ADH5, ADH4, ADH2, ADH1, CYB2, PDC6, PDC1, PDC5, LYS20, LYS21, YJL068C